Reaction: diphosphate + pre-alcaligin + H(+) + AMP = ATP + 2 3-[4-amino-3-hydroxybutyl]-hydroxy-carbamoyl-propanoate
Mass and charge balanced.
Compounds:
- diphosphate (MNXM11; chebi:33019), HO7P2, charge -3, SMILES [H]OP(=O)([O-])OP(=O)([O-])[O-]
- pre-alcaligin (MNXM12729; metacycM:CPD-11972), C16H30N4O9, charge 0, SMILES [NH3+]C[C@@H](O)CCN(O)C(=O)CCC(=O)NC[C@@H](O)CCN(O)C(=O)CCC(=O)[O-]
- H(+) (MNXM1; mnx:PROTON), H, charge 1, SMILES [H+]
- AMP (MNXM728294; chebi:456215), C10H12N5O7P, charge -2, SMILES NC1=NC=NC2=C1N=CN2[C@@H]1O[C@H](COP(=O)([O-])[O-])[C@@H](O)[C@H]1O
- ATP (MNXM3; chebi:30616), C10H12N5O13P3, charge -4, SMILES NC1=NC=NC2=C1N=CN2[C@@H]1O[C@H](COP(=O)([O-])OP(=O)([O-])OP(=O)([O-])[O-])[C@@H](O)[C@H]1O
- 3-[4-amino-3-hydroxybutyl]-hydroxy-carbamoyl-propanoate (MNXM9984; metacycM:CPD-11971), C8H16N2O5, charge 0, SMILES [NH3+]C[C@@H](O)CCN(O)C(=O)CCC(=O)[O-]

The same reaction in each source database:
- MetaCyc: 2 3-[4-amino-3-hydroxybutyl]-hydroxy-carbamoyl-propanoate + ATP => H+ + pre-alcaligin + AMP + diphosphate
- ModelSEED: ATP + 2 3-[4-amino-3-hydroxybutyl]-hydroxy-carbamoyl-propanoate = PPi + AMP + 2 H+ + pre-alcaligin

Names: RXN-11011.c
EC numbers: 6.3.2
Source identifiers: MetaCyc RXN-11011, ModelSEED rxn21311
MetaNetX MNXR116648
